Fibroblast growth factor 6 (gene FGF6, UniProt P10767, HMDBP10731, locus 12p13); also called FGF-6, HBGF-6, HST-2, HSTF-2, Heparin secretory-transforming protein 2, Heparin-binding growth factor 6

Organism: Homo sapiens
Location: Secreted; extracellular space
General function: Involved in growth factor activity
Specific function: Can transform NIH 3T3 cells. Exhibits strong mitogenic and angiogenic properties
Domains: FGF (PF00167)

Associated metabolites
Heparin

Gene Ontology
Function: binding; protein binding; receptor binding; growth factor activity

References
PMID 15489334, PMID 1886714, PMID 1549352, PMID 2649847